The S100 protein family in rheumatoid arthritis
Role of the S100 protein family in rheumatoid arthritis. Yuan-yuan Wu, et al. Arthritis Res Ther. 2022;24:35. PMC8802512, F2

S100A8/9 S100A12 binding of RAGE and TLR-4 receptor S100A8/9S100A12 protein can act as a cytokine to activate TLR or anger-mediated innate immune pathway, TLR, or anger mediated signaling pathway may lead to factors that increase inflammation, such as TNF-α, IL-1β, and IL-6 secretion of inflammatory cytokines, can in turn, stimulate itself, causing a vicious cycle of inflammation

Text mining of the figure suggests these Homo sapiens genes: TIRAP, CREB1, ECT
